Data on one enzyme class from the literature (BRENDA) (part 2 of 2)

Source tissue:
- different members of Camelina sativa phospholipid diacylglycerol acyltransferase family contribute to triacylglycerol synthesis in different tissues; Camelina sativa [Yuan 2017]
- isozyme AtPDAT1 is expressed generally at higher levels in vegetative tissues than in seeds, whereas isozyme AtPDAT2 is highly expressed in seeds; Arabidopsis thaliana [Xu 2018]
- low expression in seed; Linum usitatissimum [Pan 2013]
- tissue distribution analysis by quantitative real-time PCR. SiPDAT1 expression is highest at flowering stage and developing seeds; Sesamum indicum [Chellamuthu 2019]
- tissue distribution analysis by quantitative real-time PCR. SiPDAT2 expression is highest in stem and developing seeds; Sesamum indicum [Chellamuthu 2019]
- callus; Olea europaea [Hernandez 2008]
- endosperm (both PDAT1A and PDAT2 are expressed in the developing endosperm, with PDAT2 showing double the transcript levels of PDAT1A. No expression of RcPDAT1B in castor endosperm); Ricinus communis [van Erp 2011]
- flower; Sesamum indicum [Chellamuthu 2019]
- flower (CsPDAT1-C preferentially accumulates in flower and leaf tissues); Camelina sativa [Yuan 2017]
- flower (low activity, CsPDAT1-A); Camelina sativa [Yuan 2017]
- flower (low activity, CsPDAT1-B); Camelina sativa [Yuan 2017]
- flower (low activity, CsPDAT2-A); Camelina sativa [Yuan 2017]
- flower (low activity, CsPDAT2-B); Camelina sativa [Yuan 2017]
- leaf; Arabidopsis thaliana [Stahl 2004, Fan 2013]
- leaf (AtPDAT1 is expressed generally at higher levels in vegetative tissues than in seeds); Arabidopsis thaliana [Xu 2018]
- leaf (CsPDAT1-C preferentially accumulates in flower and leaf tissues); Camelina sativa [Yuan 2017]
- leaf (low activity, CsPDAT1-A); Camelina sativa [Yuan 2017]
- leaf (low activity, CsPDAT1-B); Camelina sativa [Yuan 2017]
- leaf (low activity, CsPDAT2-A); Camelina sativa [Yuan 2017]
- leaf (low activity, CsPDAT2-B); Camelina sativa [Yuan 2017]
- mycelium; Streptomyces coelicolor [Arabolaza 2008]
- root; Arabidopsis thaliana [Stahl 2004]
- root (high expression of CsPDAT2-A is detected in stem and root tissues); Camelina sativa [Yuan 2017]
- root (high expression of CsPDAT2-B is detected in stem and root tissues); Camelina sativa [Yuan 2017]
- root (low activity, CsPDAT1-A); Camelina sativa [Yuan 2017]
- root (low activity, CsPDAT1-B); Camelina sativa [Yuan 2017]
- root (low activity, CsPDAT1-C); Camelina sativa [Yuan 2017]
- seed; Ricinus communis, Crepis palaestina, Euphorbia lagascae, Helianthus annuus, Arabidopsis thaliana [Banas 2000, Dahlqvist 2000, van Erp 2011, Xu 2018, Aulakh 2019]
- seed (AtPDAT1 is expressed generally at higher levels in vegetative tissues than in seeds); Arabidopsis thaliana [Xu 2018]
- seed (CsPDAT1-A is mainly expressed in seeds); Camelina sativa [Yuan 2017]
- seed (developing); Sesamum indicum [Chellamuthu 2019]
- seed (high expression); Arabidopsis thaliana [Xu 2018]
- seed (highly expressed in seeds); Arabidopsis thaliana [Xu 2018]
- seed (intermediate activity, CsPDAT1-C); Camelina sativa [Yuan 2017]
- seed (low activity, CsPDAT1-B); Camelina sativa [Yuan 2017]
- seed (low activity, CsPDAT2-A); Camelina sativa [Yuan 2017]
- seed (low activity, CsPDAT2-B); Camelina sativa [Yuan 2017]
- seed (preferential expression); Linum usitatissimum [Pan 2013]
- seedling; Arabidopsis thaliana [BRENDA reference 758046]
- stem; Sesamum indicum [Chellamuthu 2019]
- stem (high expression of CsPDAT2-A is detected in stem and root tissues); Camelina sativa [Yuan 2017]
- stem (high expression of CsPDAT2-B is detected in stem and root tissues); Camelina sativa [Yuan 2017]
- stem (low activity, CsPDAT1-A); Camelina sativa [Yuan 2017]
- stem (low activity, CsPDAT1-B); Camelina sativa [Yuan 2017]
- stem (low activity, CsPDAT1-C); Camelina sativa [Yuan 2017]
- whole plant (vegetative tissue); Arabidopsis thaliana [Banas 2000]

Post-translational modification:
- glycoprotein (enzyme contains 4 potential N-glycosylation sites at residues N161, N381, N434, and N647); Arabidopsis thaliana [Stahl 2004]
- glycoprotein (extensive deglycosylation severely decreases the activity); Saccharomyces cerevisiae [Ghosal 2007]
- glycoprotein (four glycosylation sites, the degree of glycosylation site N469 is the largest); Saccharomyces cerevisiae [Feng 2019]

Variants:
- MiPDAT synthesizes TAG based on functional complementary experiments in the mutant yeast strain H1246 and the membrane lipid phosphatidylcholine (PC) is preferentially used as substrates as revealed by in vitro enzyme activity assay; Lobosphaera incisa [Liu 2016]
- construction of pdat, diacylglycerol O-acyltransferases (EC 2.3.1.20) dgat1 and dgat2 single mutants, of dgat1/dgat2 double mutant, and of a dgat1/dgat2/pdat triple mutant, which show 70%, 57%, 36%, 18% and 13%, respectively, of wild-type total lipid% per dry cell weight, phenotypes, overview; Yarrowia lipolytica [Zhang 2012]
- construction of transgenic plants overexpressing the endogenous gene in leaves and roots, the transgenic plants show elevated enzyme activity; Arabidopsis thaliana [Stahl 2004]
- lipid analysis of enzyme knockout mutant by T-DNA insertion in locus At5g13640. Fatty acid content and composition in seeds does not show significant changes in the mutant. PDAT activity encoded by At5g13640 is not a major determinant of triacylglycerol synthesis in Arabidopsis seeds; Arabidopsis thaliana [Mhaske 2005]

Subunits:
- x * 104600, sequence calculation, x * 120000, recombinant full-length PDAT, SDS-PAGE, x * 95000, recombinant truncated PDAT lacking the transmembrane domain, SDS-PAGE; Chlamydomonas reinhardtii [Yoon 2012]
- x * 73872, PDAT1, sequence calculation; Sesamum indicum [Chellamuthu 2019]
- x * 76594, PDAT2, sequence calculation; Sesamum indicum [Chellamuthu 2019]
- x * 76890, calculated; Linum usitatissimum [Pan 2013]
- x * 79072, calculated; Linum usitatissimum [Pan 2013]

Molecular weight:
- 104600 Da (x * 104600, sequence calculation, x * 120000, recombinant full-length PDAT, SDS-PAGE, x * 95000, recombinant truncated PDAT lacking the transmembrane domain, SDS-PAGE); Chlamydomonas reinhardtii [Yoon 2012]
- 120000 Da (x * 104600, sequence calculation, x * 120000, recombinant full-length PDAT, SDS-PAGE, x * 95000, recombinant truncated PDAT lacking the transmembrane domain, SDS-PAGE); Chlamydomonas reinhardtii [Yoon 2012]
- 65000 Da (deglycosylated enzyme, SDS-PAGE); Saccharomyces cerevisiae [Feng 2019]
- 65953 Da (calculation from sequence, CsPDAT1-B); Camelina sativa [Yuan 2017]
- 67000 Da (SDS-PAGE, after deglycosylation); Saccharomyces cerevisiae [Ghosal 2007]
- 73627 Da (calculation from sequence, CsPDAT2-A); Camelina sativa [Yuan 2017]
- 73721 Da (calculation from sequence, CsPDAT2-B); Camelina sativa [Yuan 2017]
- 74301 Da (calculation from sequence, CsPDAT1-A); Camelina sativa [Yuan 2017]
- 74321 Da (calculation from sequence, CsPDAT1-C); Camelina sativa [Yuan 2017]
- 76890 Da (x * 76890, calculated); Linum usitatissimum [Pan 2013]
- 79072 Da (x * 79072, calculated); Linum usitatissimum [Pan 2013]
- 80000 Da (SDS-PAGE); Saccharomyces cerevisiae [Ghosal 2007]
- 95000 Da (glycosylated enzyme, SDS-PAGE); Saccharomyces cerevisiae [Feng 2019]
- 95000 Da (x * 104600, sequence calculation, x * 120000, recombinant full-length PDAT, SDS-PAGE, x * 95000, recombinant truncated PDAT lacking the transmembrane domain, SDS-PAGE); Chlamydomonas reinhardtii [Yoon 2012]

pH optimum:
- 7.2 (assay at); Yarrowia lipolytica [Zhang 2012]
- 7.4 (assay at); Saccharomyces cerevisiae [Feng 2019]

Temperature optimum:
- 25 °C (assay at); Yarrowia lipolytica [Zhang 2012]
- 30 °C (assay at); Saccharomyces cerevisiae [Feng 2019]

pI:
- 5.96 (sequence calculation); Chlamydomonas reinhardtii [Yoon 2012]
- 6.05 (calculated from sequence, CsPDAT1-B); Camelina sativa [Yuan 2017]
- 6.05 (calculated from sequence, CsPDAT2-B); Camelina sativa [Yuan 2017]
- 6.33 (calculated from sequence, CsPDAT1-A); Camelina sativa [Yuan 2017]
- 6.4 (calculated); Linum usitatissimum [Pan 2013]
- 6.43 (calculated from sequence, CsPDAT1-C); Camelina sativa [Yuan 2017]
- 8.11 (sequence calculation); Sesamum indicum [Chellamuthu 2019]
- 8.2 (calculated); Linum usitatissimum [Pan 2013]
- 8.5 (sequence calculation); Sesamum indicum [Chellamuthu 2019]
- 8.56 (calculated from sequence, CsPDAT2-A); Camelina sativa [Yuan 2017]
- 8.61 (calculated from sequence, CsPDAT2-B); Camelina sativa [Yuan 2017]

Cloning:
- DNA sequence determination and analysis, functional overexpression in Arabidopsis thaliana roots and leaves; Arabidopsis thaliana [Stahl 2004]
- expressed in Pichia pastoris; Saccharomyces cerevisiae [Feng 2019]
- expression in Escherichia coli, expression in Pichia pastoris of a N-terminal deleted version of PDAT, lacking the predicted membrane-spanning region under the control of the methanol inducible alcohol oxidase promoter; Saccharomyces cerevisiae [Ghosal 2007]
- expression in Saccharomyces cerevisiae; Linum usitatissimum [Pan 2013]
- expression in tobacco leaves. The gene shows phospholipid diacylglycerol acyltransferase enzymatic activity and substantially increased triacylglycerol accumulation in the leaves; Camelina sativa [Yuan 2017]
- expression in tobacco leaves. The gene shows phospholipid diacylglycerol acyltransferase enzymatic activity and substantially increased triacylglycerol accumulation in the leaves. CsPDAT1-A shows a higher preference for alpha-linolenic acid (18:3 omega-3); Camelina sativa [Yuan 2017]
- gene encoding PDAT, DNA and amino acid sequence determination and analysis, phylogenetic tree, expression of full-length enzyme and of truncated PDAT lacking the transmembrane domain in Pichia pastoris; Chlamydomonas reinhardtii [Yoon 2012]
- gene LRO1, DNA and amino acid sequence determination and analysis; Saccharomyces cerevisiae [Xu 2018]
- gene MiPDAT, DNA and amino acid sequence determination and analysis, quantitative RT-PCR enzyme expression analysis, recombinant expression of GFP-tagged enzyme in Nicotiana benthamiana leaves via transfection method with Agrobacterium tumefaciens, subcloning in Escherichia coli strain DH5alpha, recombinant expression of PDAT in TAG-deficient Saccharomyces cerevisiae mutant strain H1246, complementation and lipid analysis, overview; Lobosphaera incisa [Liu 2016]
- gene pdat or YALI0E16797g, DNA and amino acid sequence determination and analysis. In vivo expression of DGAT1, DGAT2 and PDAT under the heterologous Yarrowia lipolytica YAT promoter results in 598%, 702% and 278% increases in total fatty acid % dry cell weight over the empty vector control; Yarrowia lipolytica [Zhang 2012]
- gene SiPDAT, DNA and amino acid sequence determination and analysis, genetic structure, phylogenetic analysis, quantitative real-time PCR expression analysis, recombinant expression in TAG-deficient Saccharomyces cerevisiae mutant strain H1246 and complementation, higher oil content in SiPDAT gene-transformed mutants, lipid analysis, overview; Sesamum indicum [Chellamuthu 2019]
- gene SiPDAT, DNA and amino acid sequence determination and analysis, genetic structure, phylogenetic analysis, quantitative real-time PCR expression analysis, recombinant expression in TAG-deficient Saccharomyces cerevisiae mutant strain H1246 and complementation, higher oil content in SiPDAT gene-transformed mutants, SiPDAT1-expressing mutants have higher polyunsaturated (C18:1; C18:2) fatty acid content, lipid analysis, overview; Sesamum indicum [Chellamuthu 2019]
- infiltrated into the lower epidermal cells of tobacco leaves via Agrobacterium tumefaciens GV3101; Lobosphaera incisa [Liu 2016]
- isozyme PDAT2 and PDAT1A, cloning from cDNA library, expression in Arabidopsis thaliana, coexpression of PDAT1A with Ricinus communis hydroxylated fatty acid hydroxylase, RcFAH, in Arabidopsis thaliana causes a reduction of fatty acids by 73% compared to wild-type plants, isozyme PDAT2 is also functional but less active than isozyme PDAT1A, method optimization, phenotypes, overview; Ricinus communis [van Erp 2011]
- overexpression in Arabidopsis thaliana increases alpha-linolenic acis content in seed oil; Linum usitatissimum [Xu 2018]
- overexpression in Arabidopsis thaliana increases hydroxy fatty acid in seed oil; Ricinus communis [Xu 2018]
- the gene encoding the enzyme is YNR008w, overexpression of the enzyme-encoding gene increases triacylglycerol content in yeast cells; Saccharomyces cerevisiae [Dahlqvist 2000]

Purification:
- recombinant full-length enzyme and truncated PDAT lacking the transmembrane domain from Pichia pastoris by affinity chromatography; Chlamydomonas reinhardtii [Yoon 2012]
- the recombinant protein by Ni2+ affinity chromatography; Saccharomyces cerevisiae [Ghosal 2007]

Application:
- biotechnology (the enzymes catalyzing the terminal steps of triacylglycerol (TAG) formation, DGAT and PDAT play crucial roles in determining the flux of carbon into seed TAG and thus have been considered as the key targets for engineering oil production); Brassica napus, Crepis palaestina, Arabidopsis thaliana, Helianthus annuus, Ricinus communis, Lobosphaera incisa [Xu 2018, Liu 2016]
- energy production (the strong lipase activity of PDAT with broad substrate specificity might be a potential biocatalyst for industrial lipid hydrolysis and conversion, particularly for biofuel production); Chlamydomonas reinhardtii [Yoon 2012]
- industry (the strong lipase activity of PDAT with broad substrate specificity might be a potential biocatalyst for industrial lipid hydrolysis and conversion, particularly for biofuel production); Chlamydomonas reinhardtii [Yoon 2012]
- molecular biology (the conversion of a membrane bound lipid metabolizing enzyme into a soluble and active form might be applied to other enzymes with a membrane anchor region.); Saccharomyces cerevisiae [Ghosal 2007]
- synthesis (the enzyme is useful for production of hydroxylated fatty acids and furtheron polyesters, biodiesel, and lubricants in transgenic plants expressing PDAT thereby avoiding the toxicity of castor bean seeds); Ricinus communis [van Erp 2011]

Enzyme: EC 2.3.1.158: phospholipid:diacylglycerol acyltransferase.
Names used:
- acyl-CoA-independent phospholipid:diacylglycerol acyltransferase; Yarrowia lipolytica [Zhang 2012]
- At3g44830; Arabidopsis thaliana [Xu 2018]
- At5g13640; Arabidopsis thaliana [Xu 2018]
- AtPDAT1; Arabidopsis thaliana [Xu 2018]
- AtPDAT2; Arabidopsis thaliana [Xu 2018]
- CHLREDRAFT_184281; Chlamydomonas reinhardtii [Hung 2013]
- CHLREDRAFT_188937; Chlamydomonas reinhardtii [Hung 2013]
- CsPDAT1-A; Camelina sativa [Yuan 2017]
- CsPDAT1-B; Camelina sativa [Yuan 2017]
- CsPDAT1-C; Camelina sativa [Yuan 2017]
- CsPDAT2-A; Camelina sativa [Yuan 2017]
- CsPDAT2-B; Camelina sativa [Yuan 2017]
- DGTT1; Chlamydomonas reinhardtii [Hung 2013]
- DGTT2; Chlamydomonas reinhardtii [Hung 2013]
- DGTT3; Chlamydomonas reinhardtii [Hung 2013]
- diacylglycerol acyltransferase type 2; Chlamydomonas reinhardtii [Hung 2013]
- LRO1; Saccharomyces cerevisiae [Xu 2018, Iwasa 2016]
- MiPDAT; Lobosphaera incisa [Liu 2016]
- PDAT; Arabidopsis thaliana, Streptomyces coelicolor, Saccharomyces cerevisiae, Olea europaea, Chlamydomonas reinhardtii, Ricinus communis, Yarrowia lipolytica, Camelina sativa, Brassica napus, Linum usitatissimum, Crepis palaestina, Helianthus annuus, Sesamum indicum, Lobosphaera incisa [Stahl 2004, Arabolaza 2008, Ghosal 2007, Hernandez 2008, Yoon 2012, van Erp 2011, Zhang 2012, Feng 2019, Yuan 2017, Xu 2018, Chellamuthu 2019, Liu 2016]
- PDAT1; Linum usitatissimum, Arabidopsis thaliana [Pan 2013, Fan 2013, Xu 2018, BRENDA reference 758046, Aulakh 2019]
- PDAT1A; Ricinus communis [van Erp 2011]
- PDAT2; Linum usitatissimum, Arabidopsis thaliana, Sesamum indicum [Pan 2013, Xu 2018, Chellamuthu 2019]
- phospholipid: diacylglycerol acyltransferase; Lobosphaera incisa [Liu 2016]
- phospholipid:diacylglycerol acyltransferase; Streptomyces coelicolor, Saccharomyces cerevisiae, Olea europaea, Brassica napus, Crepis palaestina, Arabidopsis thaliana, Helianthus annuus, Ricinus communis, Sesamum indicum [Arabolaza 2008, Ghosal 2007, Czabany 2008, Hernandez 2008, Xu 2018, Chellamuthu 2019]
- ScPDAT; Saccharomyces cerevisiae [Ghosal 2007]
- SiPDAT; Sesamum indicum [Chellamuthu 2019]
- SiPDAT2; Sesamum indicum [Chellamuthu 2019]
- YNR008w; Saccharomyces cerevisiae [Xu 2018]

References:
[Banas 2000] Banas, A.; Dahlqvist, A.; Stahl, U.; Lenman, M.; Stymne, S. The involvement of phospholipid:diacylglycerol acyltransferases in triacylglycerol production (2000), Biochem. Soc. Trans., 28, 703-705.
[Dahlqvist 2000] Dahlqvist, A.; Stahl, U.; Lenman, M.; Banas, A.; Lee, M.; Sandager, L.; Ronne, H.; Stymne, S. Phospholipid:diacylglycerol acyltransferase: an enzyme that catalyzes the acyl-CoA-independent formation of triacylglycerol in yeast and plants (2000), Proc. Natl. Acad. Sci. USA, 97, 6487-6492.
[Stahl 2004] Stahl, U.; Carlsson, A.S.; Lenman, M.; Dahlqvist, A.; Huang, B.; Banas, W.; Banas, A.; Stymne, S. Cloning and functional characterization of a phospholipid:diacylglycerol acyltransferase from Arabidopsis (2004), Plant Physiol., 135, 1324-1335.
[Mhaske 2005] Mhaske, V.; Beldjilali, K.; Ohlrogge, J.; Pollard, M. Isolation and characterization of an Arabidopsis thaliana knockout line for phospholipid: diacylglycerol transacylase gene (At5g13640) (2005), Plant Physiol. Biochem., 43, 413-417.
[Arabolaza 2008] Arabolaza, A.; Rodriguez, E.; Altabe, S.; Alvarez, H.; Gramajo, H. Multiple pathways for triacylglycerol biosynthesis in Streptomyces coelicolor (2008), Appl. Environ. Microbiol., 74, 2573-2582.
[Ghosal 2007] Ghosal, A.; Banas, A.; Stahl, U.; Dahlqvist, A.; Lindqvist, Y.; Stymne, S. Saccharomyces cerevisiae phospholipid:diacylglycerol acyl transferase (PDAT) devoid of its membrane anchor region is a soluble and active enzyme retaining its substrate specificities (2007), Biochim. Biophys. Acta, 1771, 1457-1463.
[Czabany 2008] Czabany, T.; Wagner, A.; Zweytick, D.; Lohner, K.; Leitner, E.; Ingolic, E.; Daum, G. Structural and biochemical properties of lipid particles from the yeast Saccharomyces cerevisiae (2008), J. Biol. Chem., 283, 17065-17074.
[Hernandez 2008] Hernandez, M.L.; Guschina, I.A.; Martinez-Rivas, J.M.; Mancha, M.; Harwood, J.L. The utilization and desaturation of oleate and linoleate during glycerolipid biosynthesis in olive (Olea europaea L.) callus cultures (2008), J. Exp. Bot., 59, 2425-2435.
[Yoon 2012] Yoon, K.; Han, D.; Li, Y.; Sommerfeld, M.; Hu, Q. Phospholipid:diacylglycerol acyltransferase is a multifunctional enzyme involved in membrane lipid turnover and degradation while synthesizing triacylglycerol in the unicellular green microalga Chlamydomonas reinhardtii (2012), Plant Cell, 24, 3708-3724.
[van Erp 2011] van Erp, H.; Bates, P.D.; Burgal, J.; Shockey, J.; Browse, J. Castor phospholipid:diacylglycerol acyltransferase facilitates efficient metabolism of hydroxy fatty acids in transgenic Arabidopsis (2011), Plant Physiol., 155, 683-693.
[Zhang 2012] Zhang, H.; Damude, H.G.; Yadav, N.S. Three diacylglycerol acyltransferases contribute to oil biosynthesis and normal growth in Yarrowia lipolytica (2012), Yeast, 29, 25-38.
[Hung 2013] Hung, C.H.; Ho, M.Y.; Kanehara, K.; Nakamura, Y. Functional study of diacylglycerol acyltransferase type 2 family in Chlamydomonas reinhardtii (2013), FEBS Lett., 587, 2364-2370.
[Pan 2013] Pan, X.; Siloto, R.M.; Wickramarathna, A.D.; Mietkiewska, E.; Weselake, R.J. Identification of a pair of phospholipid:diacylglycerol acyltransferases from developing flax (Linum usitatissimum L.) seed catalyzing the selective production of trilinolenin (2013), J. Biol. Chem., 288, 24173-24188.
[Fan 2013] Fan, J.; Yan, C.; Zhang, X.; Xu, C. Dual role for phospholipid:diacylglycerol acyltransferase: enhancing fatty acid synthesis and diverting fatty acids from membrane lipids to triacylglycerol in Arabidopsis leaves (2013), Plant Cell, 25, 3506-3518.
[Feng 2019] Feng, Y.; Zhang, Y.; Ding, W.; Wu, P.; Cao, X.; Xue, S. Expanding of phospholipid diacylglycerol acyltransferase (PDAT) from Saccharomyces cerevisiae as multifunctional biocatalyst with broad acyl donor/acceptor selectivity (2019), Appl. Biochem. Biotechnol., 188, 824-835 .
[Yuan 2017] Yuan, L.; Mao, X.; Zhao, K.; Ji, X.; Ji, C.; Xue, J.; Li, R. Characterisation of phospholipid diacylglycerol acyltransferases (PDATs) from Camelina sativa and their roles in stress responses (2017), Biol. Open, 6, 1024-1034 .
[Xu 2018] Xu, Y.; Caldo, K.M.P.; Pal-Nath, D.; Ozga, J.; Lemieux, M.J.; Weselake, R.J.; Chen, G. Properties and biotechnological applications of acyl-CoA diacylglycerol acyltransferase and phospholipid diacylglycerol acyltransferase from terrestrial plants and microalgae (2018), Lipids, 53, 663-688 .
[Chellamuthu 2019] Chellamuthu, M.; Kumaresan, K.; Subramanian, S.; Muthumanickam, H. Functional analysis of sesame diacylglycerol acyltransferase and phospholipid diacylglycerol acyltransferase genes using in silico and in vitro approaches (2019), Plant Mol. Biol. Rep., 37, 146-156 .
[BRENDA reference 758046] BRENDA reference 758046 
[Aulakh 2019] Aulakh, K.; Durrett, T.P. The plastid lipase PLIP1 is critical for seed viability in diacylglycerol acyltransferase1 mutant seed (2019), Plant Physiol., 180, 1962-1974 .
[Iwasa 2016] Iwasa, S.; Sato, N.; Wang, C.W.; Cheng, Y.H.; Irokawa, H.; Hwang, G.W.; Naganuma, A.; Kuge, S. The Phospholipid diacylglycerol acyltransferase Lro1 is responsible for hepatitis C virus core-induced lipid droplet formation in a yeast model system (2016), PLoS ONE, 11, e0159324 .
[Liu 2016] Liu, X.Y.; Ouyang, L.L.; Zhou, Z.G. Phospholipid diacylglycerol acyltransferase contributes to the conversion of membrane lipids into triacylglycerol in Myrmecia incisa during the nitrogen starvation stress (2016), Sci. Rep., 6, 26610 .